SREK1 (splicing regulatory glutamine/lysine-rich protein 1)
Signalling relations curated in SPIKE. Organism: Homo sapiens.

- Interacts with: RNPS1 (Y2H) [PMID 17145710, 17353931]